Text mining of the figure suggests these Homo sapiens genes: ME2, ME1, TAM, ECD, PIGT, PIGF
Text mining of the figure suggests these Mus musculus genes: Me2, Me1, pr, Ecd, Pigt, Pigf

Caption: Overview of the molecular mechanisms within the axon and the Schwann cell during Wallerian degeneration. Upon nerve transection, the axonal transport of NMNAT2 is interrupted, and NMNAT2 already present in axons is degraded in a PHR1- and proteasome-dependent manner. Conversion of NMN to NAD by NMNAT2 is halted so NMN builds up inside the axon. NMN binds the SARM1 octamer, causing a conformational change and its activation. SARM1 activity generates cyclic ADP-ribose (cADPR) from NAD but also other products from nicotinamide adenine dinucleotide phosphate (NADP) and other substrates, such as nicotinic acid adenine dinucleotide phosphate (NaADP) and 2′-phospho-cyclic ADP-ribose (cADPRP). It is incompletely understood how SARM1 activation leads to further downstream steps in the axonal degeneration pathway, such as calcium release, ROS generation, ATP decline and the role of the molecule Axundead. The timings of the activation of the molecular pathways involved in the Schwann cell injury response in relation to those that regulate the axon degeneration machinery have not been fully delineated. It is likely that the majority of the Schwann cell injury response occurs during or slightly after axon degeneration has been executed. During axon degeneration, placental growth factor (Plgf) is released from axons and activates VEGF receptors leading to constriction of actin filaments in the Schwann cell, which helps break up axon fragments. It is possible that mTORC1 activation contributes to this process. Within the nucleus, c-JUN upregulation mediates a substantial amount of the Schwann cell response to nerve injury, especially repair program gene expression, cell shape change forming repair Schwann cells, upregulation of myelinophagy to aid in myelin sheath removal and repression of the myelin program through inhibition of Krox-20 function. Other pathways that aid myelin clearance include calcineurin, MEK-ERK, Notch and P38 MAPKinase pathway activation, though their full mechanism is not completely understood. Furthermore, TAM receptor phagocytosis also contributes to myelin clearance. Within the nucleus, both OCT6 and HDAC1/2 repress c-JUN function and the polycomb repressive complex 2 (PRC2) represses a number of other repair program genes. Broken lines with question marks highlight a hypothetical association or an unknown quality. Created with BioRender.com
Paper: Lessons from Injury: How Nerve Injury Studies Reveal Basic Biological Mechanisms and Therapeutic Opportunities for Peripheral Nerve Diseases. Peter Arthur-Farraj, et al. Neurotherapeutics. 2021 Oct;18(4):2200-2221. PMC8804151, F1
Pathway figure: Lessons from Injury: How Nerve Injury Studies Reveal Basic Biological Mechanisms and Therapeutic Opportunities for Peripheral Nerve Diseases
